Relations of Homo sapiens LINC01622 in Comparative Toxicogenomics Database, through Pathway Commons

LINC01622 is affected by Aflatoxin B2 alpha [PMID 30157460]; benzo[a]pyrene [PMID 27901495]; benzo[e]pyrene [PMID 30157460]; methapyrilene [PMID 30157460].